znf513a (ZFIN:ZDB-GENE-030131-9895)
GO-CAM causal activity model. Organism: Danio rerio.

Annotated activities:
- znf513a acts causally upstream of or within retina development in camera-type eye [PMID 20797688]